Enzyme: polynucleotide 5'-hydroxyl-kinase
EC 2.7.1.78
Class: Transferases > Transferring phosphorus-containing groups > Phosphotransferases with an alcohol group as acceptor
Systematic name: ATP:5'-dephosphopolynucleotide 5'-phosphotransferase
Also called: ATP:5'-dephosphopolynucleotide 5'-phosphatase; PNK; polynucleotide 5'-hydroxyl kinase (phosphorylating); 5'-hydroxyl polynucleotide kinase; 5'-hydroxyl polyribonucleotide kinase; 5'-hydroxyl RNA kinase; DNA 5'-hydroxyl kinase; DNA kinase; polynucleotide kinase; polynucleotide 5'-hydroxy-kinase

[Reaction]
  ATP + 5'-dephospho-DNA = ADP + 5'-phospho-DNA

[Reactions in KEGG]
  ATP + 5'-Dephospho-DNA <=> ADP + 5'-Phospho-DNA (R03840)

[Substrates]
  ATP; 5'-dephospho-DNA

[Products]
  ADP; 5'-phospho-DNA

[Comment]
  Also acts on 5'-dephospho-RNA 3'-mononucleotides.

[Orthologs]
  Alphabaculovirus putative polynucleotide kinase / polynucleotide phosphatase / RNA ligase (PNK/PNL, K26449)
  Straboviridae polynucleotide kinase (pseT, K26036)
  polyribonucleotide 5'-hydroxyl-kinase (CLP1, HERB, K14399): human CLP1; budding yeast CLP1; Arabidopsis CLPS3, CLPS5
  bifunctional polynucleotide phosphatase/kinase (PNKP, K08073): human PNKP; Arabidopsis AT3G14890

[History]
  EC 2.7.1.78 created 1972

[References]
  Novogrodsky A and Hurwitz J. The enzymatic phosphorylation of ribonucleic acid and deoxyribonucleic acid. I. Phosphorylation at 5'-hydroxyl termini. J Biol Chem 241:2923-32 (1966) PMID:4287929
  Novogrodsky A et al. The enzymatic phosphorylation of ribonucleic acid and deoxyribonucleic acid. II. Further properties of the 5'-hydroxyl polynucleotide kinase. J Biol Chem 241:2933-43 (1966) PMID:4287930
